Automatic matches of the figure's words to Homo sapiens gene names (unchecked): TLR4, TLR2, LOX, PPIA

Caption: Significant pharmacological activities of EGCG and quercetin. Green tea, with its main two active constituents EGCG and quercetin, contributes to a wide range of medicinal activities such as antioxidant, immunomodulatory, anticancer, antiviral, and antibacterial actions. EGCG anticancer activity is produced by suppressing the NF-κB signaling in A549 and H1299 cells; activation of apoptotic cascades are also initiated, resulting in a marked hindering of cellular proliferation. On the other hand, quercetin inhibits the protein kinase C (PKC-α), a survival signaling protein, repressing several cancer hallmarks. Concerning the immunomodulatory actions, EGCG induces TLR4 and TLR2 expression levels, thus depleting the mitogen-activated protein kinase (MAPK) pathway and repression of pro-inflammatory cytokines release. As for the quercetin, it inhibits pro-inflammatory mediators such as Lipoxygenase and Phospholipase A2. Besides, both constituents share the same antiviral mechanism against SARS-CoV-2, which is binding to “3Clpro” or “Mpro”, preventing the processing of viral proteins pp1a and pp1ab into functional proteins in the host cells. Bona fida, the antioxidant effects of both EGCG and quercetin are mediated through scavenging and neutralizing the free radicals and boosting the enzymes that are responsible for detoxification such as glutathione reductase, glutathione peroxidase, and catalase. Finally, quercetin showed potential antibacterial activity through inhibiting half of the biofilm production by methicillin-resistant S. aureus (MRSA) and vancomycin-resistant S. aureus (VRSA). Similarly, EGCG showed antibacterial activities through inhibiting the B lactamase production and neutralizing the released toxins.
Paper: Prospective Medicinal Plants and Their Phytochemicals Shielding Autoimmune and Cancer Patients Against the SARS-CoV-2 Pandemic: A Special Focus on Matcha. Caroline Joseph Kiriacos, et al. Front Oncol. 2022;12:837408. PMC9157490, F3
Pathway figure: Prospective Medicinal Plants and Their Phytochemicals Shielding Autoimmune and Cancer Patients Against the SARS-CoV-2 Pandemic: A Special Focus on Matcha
